ADAT1 (Homo sapiens): relations recorded in Comparative Toxicogenomics Database

ADAT1 is affected by (-)-epigallocatechin 3-gallate [PMID 22079256]; 17beta-estradiol [PMID 31614463]; Enterolactone [PMID 19167446]; Lactic Acid [PMID 30851411]; N(alpha)-methyl-L-tryptophan [PMID 31054353]; Resveratrol [PMID 23557933]; aristolochic acid A [PMID 33212167]; benzo[a]pyrene diol epoxide I [PMID 20018196]; bisphenol A [PMID 31601247]; butanal [PMID 26079696]; caffeine [PMID 35688186]; cobalt dichloride [PMID 19320972]; coumestrol [PMID 19167446]; cyclosporin A [PMID 20106945]; doxorubicin [PMID 29803840]; ethanol [PMID 15963989]; paracetamol [PMID 22230336, 33387578]; potassium chromate [PMID 22079256]; tert-butyl hydroperoxide [PMID 15963989].